Type: synthetic organic

Targets:
- beta-secretase 1 [BACE1] (inhibitor, inhibition, selective; pIC50 7.7; human; PMID 21907142)
- beta-secretase 2 [BACE2] (inhibitor, inhibition, selective; pIC50 8.2; human; PMID 21907142)

Ligand: compound J [PMID: 21907142]